phenylalanine--tRNA ligase
Rhea reaction RHEA:19413 (part 3 of 4)

- Metallosphaera sedula (strain ATCC 51363 / DSM 5348 / JCM 9185 / NBRC 15509 / TH2): pheT, Phenylalanine--tRNA ligase beta subunit (A4YIL0; by sequence model); pheS, Phenylalanine--tRNA ligase alpha subunit (A4YIL1; by sequence model)
- Methanocaldococcus jannaschii (strain ATCC 43067 / DSM 2661 / JAL-1 / JCM 10045 / NBRC 100440) (Methanococcus jannaschii): pheS, Phenylalanine--tRNA ligase alpha subunit (Q57911; by sequence model); pheT, Phenylalanine--tRNA ligase beta subunit (Q58508; by sequence model)
- Methanocella arvoryzae (strain DSM 22066 / NBRC 105507 / MRE50): pheT, Phenylalanine--tRNA ligase beta subunit (Q0W0X4; by sequence model); pheS, Phenylalanine--tRNA ligase alpha subunit (Q0W0X9; by sequence model)
- Methanococcoides burtonii (strain DSM 6242 / NBRC 107633 / OCM 468 / ACE-M): pheT, Phenylalanine--tRNA ligase beta subunit (Q12YP2; by sequence model)
- Methanococcus aeolicus (strain ATCC BAA-1280 / DSM 17508 / OCM 812 / Nankai-3): pheT, Phenylalanine--tRNA ligase beta subunit (A6UWT1; by sequence model)
- Methanococcus maripaludis (strain C5 / ATCC BAA-1333): pheS, Phenylalanine--tRNA ligase alpha subunit (A4FW27; by sequence model); pheT, Phenylalanine--tRNA ligase beta subunit (A4FWS3; by sequence model)
- Methanococcus maripaludis (strain C6 / ATCC BAA-1332): pheT, Phenylalanine--tRNA ligase beta subunit (A9AA58; by sequence model)
- Methanococcus maripaludis (strain C7 / ATCC BAA-1331): pheT, Phenylalanine--tRNA ligase beta subunit (A6VGJ4; by sequence model); pheS, Phenylalanine--tRNA ligase alpha subunit (A6VH81; by sequence model)
- Methanococcus maripaludis (strain DSM 14266 / JCM 13030 / NBRC 101832 / S2 / LL): pheS, Phenylalanine--tRNA ligase alpha subunit (Q6LX56; by sequence model); pheT, Phenylalanine--tRNA ligase beta subunit (Q6LXU2; by sequence model)
- Methanococcus vannielii (strain ATCC 35089 / DSM 1224 / JCM 13029 / OCM 148 / SB): pheT, Phenylalanine--tRNA ligase beta subunit (A6UPQ4; by sequence model); pheS, Phenylalanine--tRNA ligase alpha subunit (A6UQD9; by sequence model)
- Methanocorpusculum labreanum (strain ATCC 43576 / DSM 4855 / Z): pheS, Phenylalanine--tRNA ligase alpha subunit (A2ST81; by sequence model); pheT, Phenylalanine--tRNA ligase beta subunit (A2ST82; by sequence model)
- Methanoculleus marisnigri (strain ATCC 35101 / DSM 1498 / JR1): pheS, Phenylalanine--tRNA ligase alpha subunit (A3CT76; by sequence model); pheT, Phenylalanine--tRNA ligase beta subunit (A3CT77; by sequence model)
- Methanopyrus kandleri (strain AV19 / DSM 6324 / JCM 9639 / NBRC 100938): pheT, Phenylalanine--tRNA ligase beta subunit (Q8TX56; by sequence model); pheS, Phenylalanine--tRNA ligase alpha subunit (Q8TYM5; by sequence model)
- Methanoregula boonei (strain DSM 21154 / JCM 14090 / 6A8): pheT, Phenylalanine--tRNA ligase beta subunit (A7I615; by sequence model)
- Methanosarcina acetivorans (strain ATCC 35395 / DSM 2834 / JCM 12185 / C2A): pheT, Phenylalanine--tRNA ligase beta subunit (Q8TPF7; by sequence model); pheS, Phenylalanine--tRNA ligase alpha subunit (Q8TUA2; by sequence model)
- Methanosarcina barkeri (strain Fusaro / DSM 804): pheT, Phenylalanine--tRNA ligase beta subunit (Q468N7; by sequence model); pheS, Phenylalanine--tRNA ligase alpha subunit (Q46CQ6; by sequence model)
- Methanosarcina mazei (strain ATCC BAA-159 / DSM 3647 / Goe1 / Go1 / JCM 11833 / OCM 88) (Methanosarcina frisia): pheT, Phenylalanine--tRNA ligase beta subunit (Q8PTA5; by sequence model); pheS, Phenylalanine--tRNA ligase alpha subunit (Q8PWV6; by sequence model)
- Methanosphaera stadtmanae (strain ATCC 43021 / DSM 3091 / JCM 11832 / MCB-3): pheT, Phenylalanine--tRNA ligase beta subunit (Q2NGX9; by sequence model)
- Methanosphaerula palustris (strain ATCC BAA-1556 / DSM 19958 / E1-9c): pheT, Phenylalanine--tRNA ligase beta subunit (B8GEX4; by sequence model)
- Methanospirillum hungatei JF-1 (strain ATCC 27890 / DSM 864 / NBRC 100397 / JF-1): pheS, Phenylalanine--tRNA ligase alpha subunit (Q2FLL0; by sequence model); pheT, Phenylalanine--tRNA ligase beta subunit (Q2FLL1; by sequence model)
- Methanothermobacter thermautotrophicus (strain ATCC 29096 / DSM 1053 / JCM 10044 / NBRC 100330 / Delta H) (Methanobacterium thermoautotrophicum): pheS, Phenylalanine--tRNA ligase alpha subunit (O26837; by sequence model); pheT, Phenylalanine--tRNA ligase beta subunit (O26864; by sequence model)
- Methanothrix thermoacetophila (strain DSM 6194 / JCM 14653 / NBRC 101360 / PT) (Methanosaeta thermophila): pheT, Phenylalanine--tRNA ligase beta subunit (A0B993; by sequence model)
- Methylibium petroleiphilum (strain ATCC BAA-1232 / LMG 22953 / PM1): pheS, Phenylalanine--tRNA ligase alpha subunit (A2SH03; by sequence model)
- Methylobacillus flagellatus (strain ATCC 51484 / DSM 6875 / VKM B-1610 / KT): pheS, Phenylalanine--tRNA ligase alpha subunit (Q1GZS1; by sequence model)
- Methylobacterium nodulans (strain LMG 21967 / CNCM I-2342 / ORS 2060): pheS, Phenylalanine--tRNA ligase alpha subunit (B8IP76; by sequence model)
- Methylobacterium radiotolerans (strain ATCC 27329 / DSM 1819 / JCM 2831 / NBRC 15690 / NCIMB 10815 / 0-1): pheS, Phenylalanine--tRNA ligase alpha subunit (B1M6P5; by sequence model)
- Methylobacterium sp. (strain 4-46): pheS, Phenylalanine--tRNA ligase alpha subunit (B0UPJ5; by sequence model)
- Methylocella silvestris (strain DSM 15510 / CIP 108128 / LMG 27833 / NCIMB 13906 / BL2): pheS, Phenylalanine--tRNA ligase alpha subunit (B8ESQ6; by sequence model)
- Methylococcus capsulatus (strain ATCC 33009 / NCIMB 11132 / Bath): pheT, Phenylalanine--tRNA ligase beta subunit (Q60AY9; by sequence model); pheS, Phenylalanine--tRNA ligase alpha subunit (Q60AZ0; by sequence model)
- Moorella thermoacetica (strain ATCC 39073 / JCM 9320): pheS, Phenylalanine--tRNA ligase alpha subunit (Q2RHN7; by sequence model); pheT, Phenylalanine--tRNA ligase beta subunit (Q2RHN8; by sequence model)
- Mus musculus (Mouse): Farsa, Phenylalanine--tRNA ligase alpha subunit (Q8C0C7; by similarity); Fars2, Phenylalanine--tRNA ligase, mitochondrial (Q99M01; by similarity); Farsb, Phenylalanine--tRNA ligase beta subunit (Q9WUA2; physiological direction left-to-right; by similarity)
- Mycobacterium avium (strain 104): pheS, Phenylalanine--tRNA ligase alpha subunit (A0QHB6; by sequence model)
- Mycobacterium bovis (strain ATCC BAA-935 / AF2122/97): pheT, Phenylalanine--tRNA ligase beta subunit (Q7VEV3; by sequence model); pheS, Phenylalanine--tRNA ligase alpha subunit (Q7VEV4; by sequence model)
- Mycobacterium bovis (strain BCG / Pasteur 1173P2): pheS, Phenylalanine--tRNA ligase alpha subunit (A1KJ66; by sequence model)
- Mycobacterium bovis (strain BCG / Tokyo 172 / ATCC 35737 / TMC 1019): pheS, Phenylalanine--tRNA ligase alpha subunit (C1ANS2; by sequence model)
- Mycobacterium leprae (strain TN): pheT, Phenylalanine--tRNA ligase beta subunit (Q9CC16; by sequence model); pheS, Phenylalanine--tRNA ligase alpha subunit (Q9CC17; by sequence model)
- Mycobacterium tuberculosis (strain ATCC 25177 / H37Ra): pheS, Phenylalanine--tRNA ligase alpha subunit (A5U306; by sequence model)
- Mycobacterium tuberculosis (strain ATCC 25618 / H37Rv): pheT, Phenylalanine--tRNA ligase beta subunit (P9WFU1); pheS, Phenylalanine--tRNA ligase alpha subunit (P9WFU3)
- Mycobacterium tuberculosis (strain CDC 1551 / Oshkosh): pheT, Phenylalanine--tRNA ligase beta subunit (P9WFU0); pheS, Phenylalanine--tRNA ligase alpha subunit (P9WFU2)
- Mycolicibacterium gilvum (strain PYR-GCK) (Mycobacterium gilvum (strain PYR-GCK)): pheS, Phenylalanine--tRNA ligase alpha subunit (A4T9V2; by sequence model)
- Mycolicibacterium paratuberculosis (strain ATCC BAA-968 / K-10) (Mycobacterium paratuberculosis): pheT, Phenylalanine--tRNA ligase beta subunit (Q740J0; by sequence model); pheS, Phenylalanine--tRNA ligase alpha subunit (Q740J1; by sequence model)
- Mycolicibacterium vanbaalenii (strain DSM 7251 / JCM 13017 / BCRC 16820 / KCTC 9966 / NRRL B-24157 / PYR-1) (Mycobacterium vanbaalenii): pheS, Phenylalanine--tRNA ligase alpha subunit (A1TAB5; by sequence model)
- Mycoplasma capricolum subsp. capricolum (strain California kid / ATCC 27343 / NCTC 10154): pheT, Phenylalanine--tRNA ligase beta subunit (Q2SS99; by sequence model); pheS, Phenylalanine--tRNA ligase alpha subunit (Q2SSA0; by sequence model)
- Mycoplasma mobile (strain ATCC 43663 / 163K / NCTC 11711) (Mesomycoplasma mobile): pheT, Phenylalanine--tRNA ligase beta subunit (Q6KHC8; by sequence model)
- Mycoplasma mycoides subsp. mycoides SC (strain CCUG 32753 / NCTC 10114 / PG1): pheS, Phenylalanine--tRNA ligase alpha subunit (Q6MT17; by sequence model); pheT, Phenylalanine--tRNA ligase beta subunit (Q6MT18; by sequence model)
- Mycoplasmoides gallisepticum (strain R(low / passage 15 / clone 2)) (Mycoplasma gallisepticum): pheT, Phenylalanine--tRNA ligase beta subunit (Q7NBB7; by sequence model); pheS, Phenylalanine--tRNA ligase alpha subunit (Q7NBB8; by sequence model)
- Mycoplasmoides genitalium (strain ATCC 33530 / DSM 19775 / NCTC 10195 / G37) (Mycoplasma genitalium): pheS, Phenylalanine--tRNA ligase alpha subunit (P47436); pheT, Phenylalanine--tRNA ligase beta subunit (P47437)
- Mycoplasmoides pneumoniae (strain ATCC 29342 / M129 / Subtype 1) (Mycoplasma pneumoniae): pheT, Phenylalanine--tRNA ligase beta subunit (P75563); pheS, Phenylalanine--tRNA ligase alpha subunit (P75564)
- Mycoplasmopsis pulmonis (strain UAB CTIP) (Mycoplasma pulmonis): pheT, Phenylalanine--tRNA ligase beta subunit (Q98QL4; by sequence model)
- Mycoplasmopsis synoviae (strain 53) (Mycoplasma synoviae): pheT, Phenylalanine--tRNA ligase beta subunit (Q4A6A2; by sequence model)
- Myxococcus xanthus (strain DK1622): pheS, Phenylalanine--tRNA ligase alpha subunit (Q1D6E0; by sequence model)
- Natranaerobius thermophilus (strain ATCC BAA-1301 / DSM 18059 / JW/NM-WN-LF): pheS, Phenylalanine--tRNA ligase alpha subunit (B2A5N5; by sequence model)
- Natronomonas pharaonis (strain ATCC 35678 / DSM 2160 / CIP 103997 / JCM 8858 / NBRC 14720 / NCIMB 2260 / Gabara) (Halobacterium pharaonis): pheT, Phenylalanine--tRNA ligase beta subunit (Q3ITU5; by sequence model)
- Neisseria gonorrhoeae (strain ATCC 700825 / FA 1090): pheT, Phenylalanine--tRNA ligase beta subunit (Q5F9T6; by sequence model); pheS, Phenylalanine--tRNA ligase alpha subunit (Q5F9U0; by sequence model)
- Neisseria meningitidis serogroup A / serotype 4A (strain DSM 15465 / Z2491): pheS, Phenylalanine--tRNA ligase alpha subunit (Q9JR76); pheT, Phenylalanine--tRNA ligase beta subunit (Q9JVA0)
- Neisseria meningitidis serogroup B (strain ATCC BAA-335 / MC58): pheT, Phenylalanine--tRNA ligase beta subunit (Q9K089); pheS, Phenylalanine--tRNA ligase alpha subunit (Q9K092)
- Nitratidesulfovibrio vulgaris (strain ATCC 29579 / DSM 644 / CCUG 34227 / NCIMB 8303 / VKM B-1760 / Hildenborough) (Desulfovibrio vulgaris): pheS, Phenylalanine--tRNA ligase alpha subunit (Q728R9; by sequence model); pheT, Phenylalanine--tRNA ligase beta subunit (Q728S0; by sequence model)
- Nitratidesulfovibrio vulgaris (strain DP4) (Desulfovibrio vulgaris): pheS, Phenylalanine--tRNA ligase alpha subunit (A1VBB8; by sequence model)
- Nitratidesulfovibrio vulgaris (strain DSM 19637 / Miyazaki F) (Desulfovibrio vulgaris): pheS, Phenylalanine--tRNA ligase alpha subunit (B8DPM8; by sequence model)
- Nitrobacter hamburgensis (strain DSM 10229 / NCIMB 13809 / X14): pheS, Phenylalanine--tRNA ligase alpha subunit (Q1QS22; by sequence model)
- Nitrobacter winogradskyi (strain ATCC 25391 / DSM 10237 / CIP 104748 / NCIMB 11846 / Nb-255): pheS, Phenylalanine--tRNA ligase alpha subunit (Q3SWK7; by sequence model); pheT, Phenylalanine--tRNA ligase beta subunit (Q3SWK8; by sequence model)
- Nitrosococcus oceani (strain ATCC 19707 / BCRC 17464 / JCM 30415 / NCIMB 11848 / C-107): pheT, Phenylalanine--tRNA ligase beta subunit (Q3JBZ7; by sequence model); pheS, Phenylalanine--tRNA ligase alpha subunit (Q3JBZ8; by sequence model)
- Nitrosomonas europaea (strain ATCC 19718 / CIP 103999 / KCTC 2705 / NBRC 14298): pheS, Phenylalanine--tRNA ligase alpha subunit (Q82VV5; by sequence model); pheT, Phenylalanine--tRNA ligase beta subunit (Q82VV6; by sequence model)
- Nitrosospira multiformis (strain ATCC 25196 / NCIMB 11849 / C 71): pheT, Phenylalanine--tRNA ligase beta subunit (Q2YBS1; by sequence model); pheS, Phenylalanine--tRNA ligase alpha subunit (Q2YBS2; by sequence model)
- Nocardia farcinica (strain IFM 10152): pheT, Phenylalanine--tRNA ligase beta subunit (Q5YYH6; by sequence model); pheS, Phenylalanine--tRNA ligase alpha subunit (Q5YYH7; by sequence model)
- Nostoc punctiforme (strain ATCC 29133 / PCC 73102): pheS, Phenylalanine--tRNA ligase alpha subunit (B2IUA1; by sequence model)
- Nostoc sp. (strain PCC 7120 / SAG 25.82 / UTEX 2576): pheT, Phenylalanine--tRNA ligase beta subunit (Q8YMH5; by sequence model); pheS, Phenylalanine--tRNA ligase alpha subunit (Q8YMT4; by sequence model)
- Novosphingobium aromaticivorans (strain ATCC 700278 / DSM 12444 / CCUG 56034 / CIP 105152 / NBRC 16084 / F199): pheT, Phenylalanine--tRNA ligase beta subunit (Q2GAI7; by sequence model); pheS, Phenylalanine--tRNA ligase alpha subunit (Q2GAI8; by sequence model)
- Oceanobacillus iheyensis (strain DSM 14371 / CIP 107618 / JCM 11309 / KCTC 3954 / HTE831): pheS, Phenylalanine--tRNA ligase alpha subunit (Q8EPH4; by sequence model); pheT, Phenylalanine--tRNA ligase beta subunit (Q8EPH5; by sequence model)
- Oenococcus oeni (strain ATCC BAA-331 / PSU-1): pheS, Phenylalanine--tRNA ligase alpha subunit (Q04FD8; by sequence model)
- Oleidesulfovibrio alaskensis (strain ATCC BAA-1058 / DSM 17464 / G20) (Desulfovibrio alaskensis): pheS, Phenylalanine--tRNA ligase alpha subunit (Q30Y15; by sequence model); pheT, Phenylalanine--tRNA ligase beta subunit (Q30Y16; by sequence model)
- Onion yellows phytoplasma (strain OY-M): pheT, Phenylalanine--tRNA ligase beta subunit (Q6YPX7; by sequence model); pheS, Phenylalanine--tRNA ligase alpha subunit (Q6YPX9; by sequence model)
- Parabacteroides distasonis (strain ATCC 8503 / DSM 20701 / CIP 104284 / JCM 5825 / NCTC 11152): pheS, Phenylalanine--tRNA ligase alpha subunit (A6LA92; by sequence model)
- Paraburkholderia phytofirmans (strain DSM 17436 / LMG 22146 / PsJN) (Burkholderia phytofirmans): pheS, Phenylalanine--tRNA ligase alpha subunit (B2SZF8; by sequence model)
- Paracidovorax citrulli (strain AAC00-1) (Acidovorax citrulli): pheS, Phenylalanine--tRNA ligase alpha subunit (A1TR35; by sequence model)
- Paracoccus denitrificans (strain Pd 1222): pheS, Phenylalanine--tRNA ligase alpha subunit (A1B4B8; by sequence model)
- Paramagnetospirillum magneticum (strain ATCC 700264 / AMB-1) (Magnetospirillum magneticum): pheT, Phenylalanine--tRNA ligase beta subunit (Q2VYZ1; by sequence model)
- Parasynechococcus marenigrum (strain WH8102): pheS, Phenylalanine--tRNA ligase alpha subunit (Q7TTU6; by sequence model); pheT, Phenylalanine--tRNA ligase beta subunit (Q7U6V9; by sequence model)
- Pasteurella multocida (strain Pm70): pheT, Phenylalanine--tRNA ligase beta subunit (P57859); pheS, Phenylalanine--tRNA ligase alpha subunit (P57860)
- Pectobacterium atrosepticum (strain SCRI 1043 / ATCC BAA-672) (Erwinia carotovora subsp. atroseptica): pheS, Phenylalanine--tRNA ligase alpha subunit (Q6D4H2; by sequence model); pheT, Phenylalanine--tRNA ligase beta subunit (Q6D4H3; by sequence model)
- Pectobacterium carotovorum subsp. carotovorum (strain PC1): pheS, Phenylalanine--tRNA ligase alpha subunit (C6DFZ0; by sequence model)
- Pelagibacter ubique (strain HTCC1062): pheT, Phenylalanine--tRNA ligase beta subunit (Q4FNH4; by sequence model); pheS, Phenylalanine--tRNA ligase alpha subunit (Q4FNH5; by sequence model)
- Pelobacter propionicus (strain DSM 2379 / NBRC 103807 / OttBd1): pheS, Phenylalanine--tRNA ligase alpha subunit (A1ARE1; by sequence model)
- Pelodictyon phaeoclathratiforme (strain DSM 5477 / BU-1): pheS, Phenylalanine--tRNA ligase alpha subunit (B4SB89; by sequence model)
- Pelotomaculum thermopropionicum (strain DSM 13744 / JCM 10971 / SI): pheS, Phenylalanine--tRNA ligase alpha subunit (A5D0U1; by sequence model)
- Persephonella marina (strain DSM 14350 / EX-H1): pheS, Phenylalanine--tRNA ligase alpha subunit (C0QT55; by sequence model)
- Petrotoga mobilis (strain DSM 10674 / SJ95): pheS, Phenylalanine--tRNA ligase alpha subunit (A9BFH2; by sequence model)
- Phaeodactylum tricornutum (strain CCAP 1055/1): pheT, Phenylalanine--tRNA ligase beta subunit, chloroplastic (A0T0H4; by sequence model)
- Phenylobacterium zucineum (strain HLK1): pheS, Phenylalanine--tRNA ligase alpha subunit (B4R9C6; by sequence model)
- Phocaeicola vulgatus (strain ATCC 8482 / DSM 1447 / JCM 5826 / CCUG 4940 / NBRC 14291 / NCTC 11154) (Bacteroides vulgatus): pheS, Phenylalanine--tRNA ligase alpha subunit (A6L2I3; by sequence model)
- Photobacterium profundum (strain SS9): pheS, Phenylalanine--tRNA ligase alpha subunit (Q6LQ72; by sequence model); pheT, Phenylalanine--tRNA ligase beta subunit (Q6LQ73; by sequence model)
- Photorhabdus laumondii subsp. laumondii (strain DSM 15139 / CIP 105565 / TT01) (Photorhabdus luminescens subsp. laumondii): pheS, Phenylalanine--tRNA ligase alpha subunit (Q7N3Q0; by sequence model); pheT, Phenylalanine--tRNA ligase beta subunit (Q7N3Q1; by sequence model)
- Phytoplasma australiense: pheS, Phenylalanine--tRNA ligase alpha subunit (B1VA93; by sequence model)
- Pongo abelii (Sumatran orangutan) (Pongo pygmaeus abelii): FARSB, Phenylalanine--tRNA ligase beta subunit (Q5R7F7; physiological direction left-to-right; by similarity); FARSA, Phenylalanine--tRNA ligase alpha subunit (Q5RFA2; physiological direction left-to-right; by similarity)
- Porphyra purpurea (Red seaweed) (Ulva purpurea): pheT, Phenylalanine--tRNA ligase beta subunit, chloroplastic (P51346)
- Porphyromonas gingivalis (strain ATCC 33277 / DSM 20709 / CIP 103683 / JCM 12257 / NCTC 11834 / 2561): pheS, Phenylalanine--tRNA ligase alpha subunit (B2RLI5; by sequence model)
- Porphyromonas gingivalis (strain ATCC BAA-308 / W83): pheS, Phenylalanine--tRNA ligase alpha subunit (Q7MU04; by sequence model); pheT, Phenylalanine--tRNA ligase beta subunit (Q7MXR4; by sequence model)
- Prochlorococcus marinus (strain MIT 9312): pheS, Phenylalanine--tRNA ligase alpha subunit (Q319M1; by sequence model); pheT, Phenylalanine--tRNA ligase beta subunit (Q31AV5; by sequence model)
- Prochlorococcus marinus (strain MIT 9313): pheS, Phenylalanine--tRNA ligase alpha subunit (Q7TV42; by sequence model); pheT, Phenylalanine--tRNA ligase beta subunit (Q7V7K5; by sequence model)
- Prochlorococcus marinus (strain NATL2A): pheS, Phenylalanine--tRNA ligase alpha subunit (Q46JK1; by sequence model); pheT, Phenylalanine--tRNA ligase beta subunit (Q46KZ8; by sequence model)
- Prochlorococcus marinus (strain SARG / CCMP1375 / SS120): pheS, Phenylalanine--tRNA ligase alpha subunit (Q7VAV9; by sequence model); pheT, Phenylalanine--tRNA ligase beta subunit (Q7VBX6; by sequence model)
- Prochlorococcus marinus subsp. pastoris (strain CCMP1986 / NIES-2087 / MED4): pheS, Phenylalanine--tRNA ligase alpha subunit (Q7V0I7; by sequence model); pheT, Phenylalanine--tRNA ligase beta subunit (Q7V1J8; by sequence model)
- Prosthecochloris aestuarii (strain DSM 271 / SK 413): pheS, Phenylalanine--tRNA ligase alpha subunit (B4S3C8; by sequence model)
- Proteus mirabilis (strain HI4320): pheS, Phenylalanine--tRNA ligase alpha subunit (B4ETL0; by sequence model)
- Protochlamydia amoebophila (strain UWE25): pheS, Phenylalanine--tRNA ligase alpha subunit (Q6MDC0; by sequence model); pheT, Phenylalanine--tRNA ligase beta subunit (Q6MEA6; by sequence model)
- Pseudoalteromonas atlantica (strain T6c / ATCC BAA-1087): pheS, Phenylalanine--tRNA ligase alpha subunit (Q15SX7; by sequence model)
- Pseudoalteromonas translucida (strain TAC 125): pheT, Phenylalanine--tRNA ligase beta subunit (Q3IIL2; by sequence model)
- Pseudomonas aeruginosa (strain ATCC 15692 / DSM 22644 / CIP 104116 / JCM 14847 / LMG 12228 / 1C / PRS 101 / PAO1): pheS, Phenylalanine--tRNA ligase alpha subunit (Q9I0A3; by sequence model); pheT, Phenylalanine--tRNA ligase beta subunit (Q9I0A4; by sequence model)
- Pseudomonas aeruginosa (strain LESB58): pheS, Phenylalanine--tRNA ligase alpha subunit (B7V310; by sequence model)
- Pseudomonas aeruginosa (strain UCBPP-PA14): pheS, Phenylalanine--tRNA ligase alpha subunit (Q02NN7; by sequence model)
- Pseudomonas entomophila (strain DSM 28517 / CCUG 61470 / CECT 7985 / L48): pheS, Phenylalanine--tRNA ligase alpha subunit (Q1IC11; by sequence model)
- Pseudomonas fluorescens (strain ATCC BAA-477 / NRRL B-23932 / Pf-5): pheT, Phenylalanine--tRNA ligase beta subunit (Q4KEV9; by sequence model); pheS, Phenylalanine--tRNA ligase alpha subunit (Q4KEW0; by sequence model)
- Pseudomonas fluorescens (strain Pf0-1): pheT, Phenylalanine--tRNA ligase beta subunit (Q3KEX7; by sequence model); pheS, Phenylalanine--tRNA ligase alpha subunit (Q3KEX8; by sequence model)
- Pseudomonas fluorescens (strain SBW25): pheS, Phenylalanine--tRNA ligase alpha subunit (C3JZN3; by sequence model)
- Pseudomonas paraeruginosa (strain DSM 24068 / PA7) (Pseudomonas aeruginosa (strain PA7)): pheS, Phenylalanine--tRNA ligase alpha subunit (A6V489; by sequence model)
- Pseudomonas putida (strain ATCC 47054 / DSM 6125 / CFBP 8728 / NCIMB 11950 / KT2440): pheT, Phenylalanine--tRNA ligase beta subunit (Q88K22; by sequence model); pheS, Phenylalanine--tRNA ligase alpha subunit (Q88K23; by sequence model)
- Pseudomonas putida (strain ATCC 700007 / DSM 6899 / JCM 31910 / BCRC 17059 / LMG 24140 / F1): pheS, Phenylalanine--tRNA ligase alpha subunit (A5W5D7; by sequence model)
- Pseudomonas putida (strain GB-1): pheS, Phenylalanine--tRNA ligase alpha subunit (B0KKR4; by sequence model)
- Pseudomonas putida (strain W619): pheS, Phenylalanine--tRNA ligase alpha subunit (B1J6U8; by sequence model)
- Pseudomonas savastanoi pv. phaseolicola (strain 1448A / Race 6) (Pseudomonas syringae pv. phaseolicola (strain 1448A / Race 6)): pheT, Phenylalanine--tRNA ligase beta subunit (Q48JR8; by sequence model); pheS, Phenylalanine--tRNA ligase alpha subunit (Q48JR9; by sequence model)
- Pseudomonas syringae pv. syringae (strain B728a): pheT, Phenylalanine--tRNA ligase beta subunit (Q4ZUG2; by sequence model); pheS, Phenylalanine--tRNA ligase alpha subunit (Q4ZUG3; by sequence model)
- Pseudomonas syringae pv. tomato (strain ATCC BAA-871 / DC3000): pheT, Phenylalanine--tRNA ligase beta subunit (Q883H7; by sequence model); pheS, Phenylalanine--tRNA ligase alpha subunit (Q883H8; by sequence model)
- Psychrobacter arcticus (strain DSM 17307 / VKM B-2377 / 273-4): pheS, Phenylalanine--tRNA ligase alpha subunit (Q4FQ65; by sequence model); pheT, Phenylalanine--tRNA ligase beta subunit (Q4FQ66; by sequence model)
- Pyrobaculum aerophilum (strain ATCC 51768 / DSM 7523 / JCM 9630 / CIP 104966 / NBRC 100827 / IM2): pheT, Phenylalanine--tRNA ligase beta subunit (Q8ZWQ7; by sequence model); pheS, Phenylalanine--tRNA ligase alpha subunit (Q8ZX61; by sequence model)
- Pyrobaculum arsenaticum (strain DSM 13514 / JCM 11321 / PZ6): pheS, Phenylalanine--tRNA ligase alpha subunit (A4WHY5; by sequence model)
- Pyrobaculum calidifontis (strain DSM 21063 / JCM 11548 / VA1): pheS, Phenylalanine--tRNA ligase alpha subunit (A3MUA4; by sequence model)
- Pyrococcus abyssi (strain GE5 / Orsay): pheT, Phenylalanine--tRNA ligase beta subunit (Q9UYX2; by sequence model); pheS, Phenylalanine--tRNA ligase alpha subunit (Q9UYX3; by sequence model)
- Pyrococcus furiosus (strain ATCC 43587 / DSM 3638 / JCM 8422 / Vc1): pheT, Phenylalanine--tRNA ligase beta subunit (Q8U260; by sequence model); pheS, Phenylalanine--tRNA ligase alpha subunit (Q8U261; by sequence model)
- Pyrococcus horikoshii (strain ATCC 700860 / DSM 12428 / JCM 9974 / NBRC 100139 / OT-3): pheS, Phenylalanine--tRNA ligase alpha subunit (O58391; by sequence model); pheT, Phenylalanine--tRNA ligase beta subunit (O73984; by sequence model)
- Pyropia yezoensis (Susabi-nori) (Porphyra yezoensis): pheT, Phenylalanine--tRNA ligase beta subunit, chloroplastic (Q1XDE1; by sequence model)
- Ralstonia nicotianae (strain ATCC BAA-1114 / GMI1000) (Ralstonia solanacearum): pheT, Phenylalanine--tRNA ligase beta subunit (Q8XZ24; by sequence model); pheS, Phenylalanine--tRNA ligase alpha subunit (Q8XZ25; by sequence model)
- Ralstonia pickettii (strain 12J): pheS, Phenylalanine--tRNA ligase alpha subunit (B2UGJ4; by sequence model)
- Rattus norvegicus (Rat): Farsa, Phenylalanine--tRNA ligase alpha subunit (Q505J8; physiological direction left-to-right; by similarity); Fars2, Phenylalanine--tRNA ligase, mitochondrial (Q6AYQ3; by similarity)
- Rhizobium etli (strain ATCC 51251 / DSM 11541 / JCM 21823 / NBRC 15573 / CFN 42): pheS, Phenylalanine--tRNA ligase alpha subunit (Q2KDK0; by sequence model)
- Rhizobium etli (strain CIAT 652): pheS, Phenylalanine--tRNA ligase alpha subunit (B3PYE2; by sequence model)
- Rhizobium johnstonii (strain DSM 114642 / LMG 32736 / 3841) (Rhizobium leguminosarum bv. viciae): pheS, Phenylalanine--tRNA ligase alpha subunit (Q1MMP3; by sequence model)
- Rhizobium leguminosarum bv. trifolii (strain WSM2304): pheS, Phenylalanine--tRNA ligase alpha subunit (B5ZXS0; by sequence model)
- Rhizobium meliloti (strain 1021) (Ensifer meliloti) (Sinorhizobium meliloti): pheT, Phenylalanine--tRNA ligase beta subunit (Q92SS9; by sequence model); pheS, Phenylalanine--tRNA ligase alpha subunit (Q92ST0; by sequence model)
- Rhizobium rhizogenes (strain K84 / ATCC BAA-868) (Agrobacterium radiobacter): pheS, Phenylalanine--tRNA ligase alpha subunit (B9J7G4; by sequence model)
- Rhizorhabdus wittichii (strain DSM 6014 / CCUG 31198 / JCM 15750 / NBRC 105917 / EY 4224 / RW1) (Sphingomonas wittichii): pheS, Phenylalanine--tRNA ligase alpha subunit (A5V922; by sequence model)
- Rhodopirellula baltica (strain DSM 10527 / NCIMB 13988 / SH1): pheS, Phenylalanine--tRNA ligase alpha subunit (Q7UP75; by sequence model); pheT, Phenylalanine--tRNA ligase beta subunit (Q7UP77; by sequence model)
- Rhodopseudomonas palustris (strain ATCC BAA-98 / CGA009): pheS, Phenylalanine--tRNA ligase alpha subunit (Q6NDR7; by sequence model); pheT, Phenylalanine--tRNA ligase beta subunit (Q6NDR9; by sequence model)
- Rhodopseudomonas palustris (strain BisB18): pheS, Phenylalanine--tRNA ligase alpha subunit (Q21C64; by sequence model)
- Rhodopseudomonas palustris (strain BisB5): pheS, Phenylalanine--tRNA ligase alpha subunit (Q13ET5; by sequence model)
- Rhodopseudomonas palustris (strain TIE-1): pheS, Phenylalanine--tRNA ligase alpha subunit (B3Q5X1; by sequence model)
- Rhodospirillum centenum (strain ATCC 51521 / SW): pheS, Phenylalanine--tRNA ligase alpha subunit (B6IPK0; by sequence model)
- Rhodospirillum rubrum (strain ATCC 11170 / ATH 1.1.1 / DSM 467 / LMG 4362 / NCIMB 8255 / S1): pheT, Phenylalanine--tRNA ligase beta subunit (Q2RNH7; by sequence model); pheS, Phenylalanine--tRNA ligase alpha subunit (Q2RNH8; by sequence model)
- Rickettsia africae (strain ESF-5): pheS, Phenylalanine--tRNA ligase alpha subunit (C3PNE3; by sequence model)
- Rickettsia akari (strain Hartford): pheS, Phenylalanine--tRNA ligase alpha subunit (A8GND9; by sequence model)
- Rickettsia bellii (strain OSU 85-389): pheS, Phenylalanine--tRNA ligase alpha subunit (A8GWH2; by sequence model)
- Rickettsia bellii (strain RML369-C): pheT, Phenylalanine--tRNA ligase beta subunit (Q1RIS8); pheS, Phenylalanine--tRNA ligase alpha subunit (Q1RIS9; by sequence model)
- Rickettsia canadensis (strain McKiel): pheS, Phenylalanine--tRNA ligase alpha subunit (A8EZ06; by sequence model)
- Rickettsia conorii (strain ATCC VR-613 / Malish 7): pheT, Phenylalanine--tRNA ligase beta subunit (Q92I38; by sequence model); pheS, Phenylalanine--tRNA ligase alpha subunit (Q92I39; by sequence model)
- Rickettsia felis (strain ATCC VR-1525 / URRWXCal2) (Rickettsia azadi): pheT, Phenylalanine--tRNA ligase beta subunit (Q4ULS4; by sequence model); pheS, Phenylalanine--tRNA ligase alpha subunit (Q4ULS5; by sequence model)
- Rickettsia peacockii (strain Rustic): pheS, Phenylalanine--tRNA ligase alpha subunit (C4K2A1; by sequence model)
- Rickettsia prowazekii (strain Madrid E): pheT, Phenylalanine--tRNA ligase beta subunit (Q9ZDB4); pheS, Phenylalanine--tRNA ligase alpha subunit (Q9ZDB5)
- Rickettsia rickettsii (strain Sheila Smith): pheS, Phenylalanine--tRNA ligase alpha subunit (A8GS12; by sequence model)
- Rickettsia typhi (strain ATCC VR-144 / Wilmington): pheT, Phenylalanine--tRNA ligase beta subunit (Q68WW1; by sequence model); pheS, Phenylalanine--tRNA ligase alpha subunit (Q68WW2; by sequence model)
- Roseiflexus castenholzii (strain DSM 13941 / HLO8): pheS, Phenylalanine--tRNA ligase alpha subunit (A7NJ67; by sequence model)
- Roseiflexus sp. (strain RS-1): pheS, Phenylalanine--tRNA ligase alpha subunit (A5US42; by sequence model)
- Roseobacter denitrificans (strain ATCC 33942 / OCh 114) (Erythrobacter sp. (strain OCh 114)) (Roseobacter denitrificans): pheS, Phenylalanine--tRNA ligase alpha subunit (Q16BG6; by sequence model)
- Ruegeria pomeroyi (strain ATCC 700808 / DSM 15171 / DSS-3) (Silicibacter pomeroyi): pheS, Phenylalanine--tRNA ligase alpha subunit (Q5LMG9; by sequence model); pheT, Phenylalanine--tRNA ligase beta subunit (Q5LMS3; by sequence model)
- Ruegeria sp. (strain TM1040) (Silicibacter sp.): pheS, Phenylalanine--tRNA ligase alpha subunit (Q1GDM3; by sequence model)
- Ruthia magnifica subsp. Calyptogena magnifica: pheS, Phenylalanine--tRNA ligase alpha subunit (A1AWT1; by sequence model)
- Saccharolobus islandicus (strain L.S.2.15 / Lassen #1) (Sulfolobus islandicus): pheT, Phenylalanine--tRNA ligase beta subunit (C3MJ88; by sequence model)
- Saccharolobus islandicus (strain M.14.25 / Kamchatka #1) (Sulfolobus islandicus): pheT, Phenylalanine--tRNA ligase beta subunit (C3MYY0; by sequence model)
- Saccharolobus islandicus (strain M.16.27) (Sulfolobus islandicus): pheT, Phenylalanine--tRNA ligase beta subunit (C3N028; by sequence model)
- Saccharolobus islandicus (strain M.16.4 / Kamchatka #3) (Sulfolobus islandicus): pheT, Phenylalanine--tRNA ligase beta subunit (C4KJ68; by sequence model)
- Saccharolobus islandicus (strain Y.G.57.14 / Yellowstone #1) (Sulfolobus islandicus): pheT, Phenylalanine--tRNA ligase beta subunit (C3N8B1; by sequence model)
